# SMb20039 regulon

Organism: Rhizobium etli CFN 42
Source: RegPrecise 3
Regulator type: Transcription factor
Size: 1 genes in 1 operons
Method: comparative genomics reconstruction; positions are relative to the first gene's start codon

Regulated operons:
Operon COG697
  Site: ATCTGTATTGC-(8)-CCATAACAGTT-(6)-AATCGTATCAG at -205 (score 13.6)
  COG697 (RHE_CH02665): Permease of the drug/metabolite transporter (DMT) superfamily, COG697(RhaT)

Regulator family: GntR/MocR
Regulator locus tag: RHE_CH02666
Regulog: SMb20039 - Rhizobiales
